Category: Tribbles pseudokinase family
Organism: Homo sapiens
Source: HGNC, mainclass

Members (4):
STK40, TRIB1, TRIB2, TRIB3